Pathway figure: Chronic morphine decreases VTA DA soma size yet increases neuronal excitability, while DA transmission to NAc is decreased
Paper: Opiate-Induced Molecular and Cellular Plasticity of Ventral Tegmental Area and Locus Coeruleus Catecholamine Neurons. Michelle S. Mazei-Robison, et al. Cold Spring Harb Perspect Med. 2012 Jul;2(7):a012070. PMC3385942, F3

Caption: Chronic morphine decreases VTA DA soma size yet increases neuronal excitability, while DA transmission to NAc is decreased. The net effect of morphine is a less responsive reward pathway, i.e., reward tolerance. Down-regulation of IRS2-AKT signaling (blue) in VTA mediates the effects of chronic morphine on soma size and electrical excitability; the effect on excitability is mediated via decreased GABAA currents and suppression of K+ channel expression. Morphine-induced down-regulation of mTORC2 activity in VTA is crucial for these morphine-induced morphological and physiological adaptations as well as for reward tolerance. In contrast to mTORC2, chronic morphine increases mTORC1 activity (red), which does not appear to directly influence these morphine-induced adaptations. Chronic morphine also decreases DA output to NAc, as well as decreasing dendritic branching and the number of dendritic spines on medium spiny GABA neurons in NAc, further suppressing normal DA signaling in the mesolimbic circuit.
